Pathway figure: A diagram of the BR signal transduction pathway in Arabidopsis
Paper: Proteomics shed light on the brassinosteroid signaling mechanisms. Wenqiang Tang, et al. Curr Opin Plant Biol. ;13(1):27. PMC2818672, Figure 3
Candidate Homo sapiens genes, from OCR of the figure and alias matching: PPA1, BIN2, TNIP2, BAK1, YWHAQ

Caption: A diagram of the BR signal transduction pathway in Arabidopsis. The left side of the dashed line (A) shows the inactive pathway when BR level is low, and the right side (B) shows the pathway when activated by BR. Although there is evidence for the formation of heterotetramer between BRI1 and BAK1, for simplicity a simple heterodimer model is shown. Components are in blue color when inactive and red color when active. (A) When BR level is low, BRI1 is associated with BKI1, which inhibits BRI1, as well as BSK1, which is to be phosphorylated upon activation of BRI1. BAK1 and BSU1 remain inactive, whereas BIN2 phosphorylates BZR1 and BZR2/BES1, which inhibits DNA binding, promotes cytoplasmic localization through the 14-3-3 proteins, and accelerates degradation by the proteasome. (B) BR binding to the extracellular domain of BRI1 activates BRI1 through disassociation of BKI1 and oligomerization/transphosphorylation between BRI1 and BAK1. Activated BRI1 phosphorylates Ser230 of BSK1, which then interacts with and presumably activates BSU1. BSU1 dephosphorylates BIN2 at Tyr200 to inactivate BIN2 and stop phosphorylation of BZR1/2, leading to accumulation of unphosphorylated BZR1/2, likely with help of an unknown phosphatase (PPase) that dephosphorylates BZR1/2. Unphosphorylated BZR1/BZR2 accumulate in the nucleus, where they directly regulate BR-responsive gene expression and plant development.
